Pathway figure: Mechanism by which HSF1 regulates pancreatic cancer cell apoptosis
Paper: Heat shock factor 1 inhibits the mitochondrial apoptosis pathway by regulating second mitochondria-derived activator of caspase to promote pancreatic tumorigenesis. Wenjin Liang, et al. J Exp Clin Cancer Res. 2017;36:64. PMC5422968, F8

Caption: Schematic diagram of the mechanism by which HSF1 regulates pancreatic cancer cell apoptosis
